Caption: The relationship of different metabolic pathways. Important primary metabolic precursors and intermediate secondary metabolites are shown in black font, the final secondary metabolites are shown in red font. Pathways are boxed as follows: red box, mevalonic acid pathway; purple box, shikimic acid/cinnamic acid pathway; green box, amino acid pathway; yellow box, fatty acid pathway. The red callout boxes refer to the index number of up-regulated secondary metabolites, as detailed in .
Paper: Overexpression of BraLTP2, a Lipid Transfer Protein of Brassica napus, Results in Increased Trichome Density and Altered Concentration of Secondary Metabolites. Nini Tian, et al. Int J Mol Sci. 2018 Jun;19(6):1733. PMC6032385, F8
Pathway figure: The relationship of different metabolic pathways
